Left side:
- 3alpha,17alpha-dihydroxy-5alpha-pregnane-11,20-dione [3α,17α-dihydroxy-5α-pregnan-11,20-dione]: CHEBI:233651; formula C21H32O4, charge 0; SMILES CC(=O)[C@@]1(O)CC[C@H]2[C@@H]3CC[C@H]4C[C@H](O)CC[C@]4(C)[C@H]3C(=O)C[C@@]21C
- reduced [NADPH--hemoprotein reductase]: GENERIC:11964; reactive part FMNH2 (CHEBI:57618)
- O2 [dioxygen]: CHEBI:15379; formula O2, charge 0; SMILES O=O
Right side:
- 3alpha-hydroxy-5alpha-androstan-11,17-dione [11-Ketoandrosterone]: CHEBI:34134; formula C19H28O3, charge 0; SMILES C[C@]12CC[C@@H](O)C[C@@H]1CC[C@@H]1[C@@H]2C(=O)C[C@]2(C)C(=O)CC[C@@H]12
- acetate: CHEBI:30089; formula C2H3O2, charge -1; SMILES CC(=O)[O-]
- oxidized [NADPH--hemoprotein reductase]: GENERIC:11965; reactive part FMN (CHEBI:58210)
- H2O [water]: CHEBI:15377; formula H2O, charge 0; SMILES O
- 2 x H(+) [hydron]: CHEBI:15378; formula H, charge 1; SMILES [H+]
Reaction SMILES (left to right): [H][C@@]12CC[C@@]3([H])[C@]4([H])CC[C@](O)(C(C)=O)[C@@]4(C)CC(=O)[C@]3([H])[C@@]1(C)CC[C@@H](O)C2.CC1=C(C)C=C2C(=C1)NC1=C(NC(=O)NC1=O)N2C[C@H](O)[C@H](O)[C@H](O)COP(=O)([O-])[O-].O=O>>[H][C@@]12CC[C@@]3([H])[C@]4([H])CCC(=O)[C@@]4(C)CC(=O)[C@]3([H])[C@@]1(C)CC[C@@H](O)C2.CC(=O)[O-].CC1=C(C)C=C2C(=C1)/N=C1/C(=O)[N-]C(=O)N=C1N2C[C@H](O)[C@H](O)[C@H](O)COP(=O)([O-])[O-].[H]O[H].[H+].[H+]
Status: approved, chemically balanced.

Literature: PMID:29277707

These participants make up RHEA:84255: 3alpha,17alpha-dihydroxy-5alpha-pregnane-11,20-dione + reduced [NADPH--hemoprotein reductase] + O2 = 3alpha-hydroxy-5alpha-androstan-11,17-dione + acetate + oxidized [NADPH--hemoprotein reductase] + H2O + 2 H(+)
